Imlunestrant
KEGG drug group DG03177

Class:
- Antineoplastic
- DG01585  Estrogen receptor antagonist
- Metabolizing enzyme substrate
- DG01633  CYP3A/CYP3A4 substrate
- DG02913  CYP3A4 substrate
- DG02924  UGT substrate
- DG03183  UGT1A1 substrate
- DG03184  UGT1A3 substrate
- DG03186  UGT1A8 substrate
- DG03188  UGT1A9 substrate
- DG03375  UGT1A10 substrate

Members:
- D12216  Imlunestrant (USAN)
- D12217  Imlunestrant tosylate (USAN); Imlunestrant tosilate (JAN)  <JP/US>
